Organism: Homo sapiens

Regulation collected from pathway and interaction resources:
E2F4 (Transcription factor E2F4) regulates transcription of [this gene product] [HTRIdb; PMID 17531812]
TP53 (Cellular tumor antigen p53) induces transcription of [this gene product] [ARACNe-GTEx, TRRUST, DoRothEA confidence D; PMID 20661249]

Intercellular roles and location: intracellular

Target: ALKBH2
Identifier: Q6NS38
Protein name: DNA oxidative demethylase ALKBH2